Organism: Heliobacterium modesticaldum (strain ATCC 51547 / Ice1)

Member: Bifunctional protein GlmU, gene glmU (Helmi_12020), UniProt B0TBA0, EC 2.7.7.23, 2.3.1.157
  alpha-D-glucosamine 1-phosphate + acetyl-CoA = N-acetyl-alpha-D-glucosamine 1-phosphate + CoA + H(+) [RHEA:13725]
  N-acetyl-alpha-D-glucosamine 1-phosphate + UTP + H(+) = UDP-N-acetyl-alpha-D-glucosamine + diphosphate [RHEA:13509]
  Cofactors: Mg(2+)
  Location: Cytoplasm
  Evidence for the pathway: by sequence model

Pathway: LPS lipid A biosynthesis (bacterial outer membrane biogenesis) in Heliobacterium modesticaldum (strain ATCC 51547 / Ice1).
